Text mining of the figure suggests these Homo sapiens genes: CPT2, RAN, ACY1

Caption: Box 6.2.1.3 is long-chain acyl-CoA synthetase, Box 2.3.1.16 is acetyl-coenzyme A acyltransferase and box 1.2.1.3 is aldehyde dehydrogenase (NAD+). This diagram was formed from differentially expressed proteins that were analysed using WebLinks of the KEGG system and KEGG database (http://www.kegg.jp/dbget-bin/www_bget?map00071).
Paper: Proteomic signature of muscle fibre hyperplasia in response to faba bean intake in grass carp. Er-Meng Yu, et al. Sci Rep. 2017;7:45950. PMC5377455, F7
Pathway figure: Proteomic signature of muscle fibre hyperplasia in response to faba bean intake in grass carp
